MNXR121990: reaction in the MetaNetX namespace

Reaction: geranylgeranyl chlorophyll a (MNXM1107452) + H(+) (MNXM1) + NADPH (MNXM738702) = dihydrogeranylgeranyl chlorophyll a (MNXM11382) + NADP(+) (MNXM5)
Mass and charge balanced.
Compounds:
- geranylgeranyl chlorophyll a (MNXM1107452; metacycM:CPD-7005), C55H65MgN4O5, charge -1, SMILES C=CC1=C(C)/C2=C/C3=N/C(=C4\C5=C(C(=O)[C-]4C(=O)OC)C(C)=C4/C=C6\N=C(/C=C/1N2[Mg]N45)C(C)=C6CC)[C@@H](CCC(=O)OC/C=C(\C)CC/C=C(\C)CC/C=C(\C)CCC=C(C)C)[C@@H]3C
- H(+) (MNXM1; mnx:PROTON), H, charge 1, SMILES [H+]
- NADPH (MNXM738702; chebi:57783), C21H26N7O17P3, charge -4, SMILES NC(=O)C1=CN([C@@H]2O[C@H](COP(=O)([O-])OP(=O)([O-])OC[C@H]3O[C@@H](N4C=NC5=C4N=CN=C5N)[C@H](OP(=O)([O-])[O-])[C@@H]3O)[C@@H](O)[C@H]2O)C=CC1
- dihydrogeranylgeranyl chlorophyll a (MNXM11382; metacycM:CPD-7004), C55H67MgN4O5, charge -1, SMILES C=CC1=C2C=C3C(C)=C(CC)C4=[N+]3[Mg-2]35N2C(=C1C)C=C1[C@@H](C)[C@H](CCC(=O)OC/C=C(\C)CCC[C@H](C)CC/C=C(\C)CCC=C(C)C)C(=[N+]13)C1=C2C(=C(C)C(=C4)N25)C(=O)[C-]1C(=O)OC
- NADP(+) (MNXM5; chebi:58349), C21H25N7O17P3, charge -3, SMILES NC(=O)C1=CC=C[N+]([C@@H]2O[C@H](COP(=O)([O-])OP(=O)([O-])OC[C@H]3O[C@@H](N4C=NC5=C4N=CN=C5N)[C@H](OP(=O)([O-])[O-])[C@@H]3O)[C@@H](O)[C@H]2O)=C1

The same reaction in each source database:
- MetaCyc RXN-7664: dihydrogeranylgeranyl chlorophyll a + NADP+ <= geranylgeranyl chlorophyll a + NADPH + H+
